Organism: Homo sapiens

Ligands in cell-cell communication lists:
MXRA5 (Matrix-remodeling-associated protein 5): listed by Cellinker (via LIANA), LIANA consensus, NicheNet v2
PI16 (Peptidase inhibitor 16): listed by Cellinker (via LIANA), LIANA consensus, NicheNet v2

Receptor: MFAP3L
Protein name: Microfibrillar-associated protein 3-like